Pathway figure: Molecular mechanisms of MQC in CKD
Paper: Pharmacological potential of Chinese botanical drugs in managing chronic kidney disease by targeting mitochondrial quality control. Hongyu Liu, et al. Front Pharmacol. 2026 Feb 19;16(NA). PMC12960602, F2
Possible Homo sapiens genes, matched automatically to the figure's text: FIS1, MFN1, MFN2, NOX4, SIRT1, BAX
Possible Mus musculus genes, matched automatically to the figure's text: Mfn1, Mfn2, Nox4, Sirt1, Bax

Caption: Molecular mechanisms of MQC in CKD. Multiple pathways within MQC have been identified as contributing to the onset and progression of CKD. In terms of mitochondrial dynamics, CKD patients manifest elevated mitochondrial fission and diminished fusion, a phenomenon that contributes to CKD progression via elevated DRP1 expression and reduced OPA1 levels. PGC-1α has been identified as a pivotal regulatory factor in the process of mitochondrial biogenesis. In CKD patients, PGC-1α expression is significantly suppressed, leading to reduced mitochondrial biogenesis through inhibition of the AMPK/SIRT1/3 signaling pathway. Mitochondria possess an antioxidant system to counteract ROS, but in CKD, the Nrf2/HO-1 pathway is inhibited, weakening the mitochondrial antioxidant system and increasing mitochondrial oxidative stress, thereby accelerating CKD progression. Mitophagy is a self-protective mechanism that maintains cellular homeostasis by clearing damaged mitochondria. However, in cases of CKD, the mitophagy pathway PINK1/Parkin is inhibited, thereby preventing damaged mitochondria in the kidneys from being cleared promptly. This, in turn, accelerates the progression of CKD over time. In CKD patients, there is an increase in mitochondrial apoptosis, which is driven by an imbalance in the pro-apoptotic/anti-apoptotic protein ratio (Bax/Bcl-2). These proteins cause mtDNA damage and increase mitochondrial oxidative stress, which in turn leads to further mitochondrial apoptosis
